MNXR183447: quinol:coenzyme-F420 oxidoreductase

Reaction: coenzyme gamma-F420-2 + a quinol = Reduced coenzyme F420 + C15602
Not balanced or not checked.
EC numbers: 1.1.98.4 (F420H2:quinone oxidoreductase)

The same reaction in each source database:
- ModelSEED rxn40330 (quinol:coenzyme-F420 oxidoreductase): Coenzyme F420 + p-Hydroquinone = Reduced coenzyme F420 + C15602
